Resveratrol regulating MARCH1 expression
Resveratrol inhibits the malignant progression of hepatocellular carcinoma via MARCH1-induced regulation of PTEN/AKT signaling. Hanhan Dai, et al. Aging (Albany NY). 2020 Jun 30;12(12):11717-11731. PMC7343503, F6

Model for resveratrol regulating MARCH1 expression. Resveratrol decreased MARCH1 expression, increased PTEN expression, and decreased AKT phosphorylation, STAT3 phosphorylation. On the whole, resveratrol inhibits the malignant progression of HCC via MARCH1-induced regulation of the PTEN/AKT/STAT3 signaling pathway. The expression of downstream effectors VEGF and Bcl2 decreased.

Possible Homo sapiens genes, matched automatically to the figure's text: PTEN, STAT3, BCL2
Possible Mus musculus genes, matched automatically to the figure's text: Pten, Stat3, Bcl2
